Chromogranin-A (gene CHGA, UniProt P05059, BMDBP02150)

Organism: Bos taurus
Type: enzyme
General function: Intracellular trafficking, secretion, and vesicular transport
Specific function: Pancreastatin: Strongly inhibits glucose induced insulin release from the pancreas.; FUNCTION: Chromostatin: Completely inhibits catecholamine release from chromaffin cells.; FUNCTION: Chromacin: Has antibacterial activity against M.luteus. Not active against E.coli.; FUNCTION: Catestatin: Inhibits catecholamine release from chromaffin cells and noradrenergic neurons by acting as a non-competitive nicotinic cholinergic antagonist (PubMed:9294131 and PubMed:9786174). Displays antibacterial activity against Gram-positive bacteria M.luteus and B.megaterium, and Gram-negative bacteria E.coli, and antifungal activity against a variety of filamentous fungi including A.fumigatus, N.hematococca, F.culmorum, F.oxyporum, T. mentagrophytes and several forms of Candida: C.albicans, C.tropicalis, C.glabrata and C.neoform (PubMed:15723172). Can induce mast cell migration, degranulation and production of cytokines and chemokines (By similarity).; FUNCTION: Vasostatin-1: Has antibacterial activity against Gram-positive bacteria M.luteus, B.megaterium. Not active against Gram-positive bacteria B.cereus, B.subtilis, S.pyogenes, M.fortuitum, S.aureus and L.monocytogenes and against Gram-negative bacteria E.coli, E.cloacae, S.typhimurium, K.pneumoniae and P.aeruginosa. Possesses antifungal activity against N.crassa, A.fumigatus, A.brassicicola, N.hematococca, F.culmorum and F.oxyporum and against the yeast S.cerevisiae and C.albicans. Inactive against A.benhamiae.; FUNCTION: Chromofungin: Has antifungal activity against N.crassa, A.fumigatus, A.brassicicola, N.hematococca, F.culmorum, F.oxyporum, A.benhamiae, C.neoformans, as well as against yeasts C.albicans, and C.tropicalis. Seems to be inactive against C.glabrata. Interacts with the fungal cell wall, crosses the plasma membrane and accumulates in fungal cells where it inhibits calcineurin activity.; FUNCTION: Serpinin: Regulates granule biogenesis in endocrine cells by up-regulating the transcription of protease nexin 1 (SERPINE2) via a cAMP-PKA-SP1 pathway. This leads to inhibition of granule protein degradation in the Golgi complex which in turn promotes granule formation (PubMed:21436258).

Associated metabolites
D-Glucose; Calcium